S-Adenosylhomocysteine
Rattus norvegicus, Comparative Toxicogenomics Database, MeSH D012435

S-Adenosylhomocysteine results in decreased activity of protein:
- Comt (PMID 10064789)

S-Adenosylhomocysteine results in decreased expression of protein:
- Nfkbia (PMID 19770485)

Interactions in context:
- S-Adenosylhomocysteine promotes the reaction [SP1 protein binds to MMP2 promoter] (PMID 19770485)

Effects on cell and tissue processes:
- [Indomethacin affects adenosine metabolic process] which results in decreased abundance of S-Adenosylhomocysteine, in Kidney (PMID 36868495)
- [colistinmethanesulfonic acid affects pyrimidine nucleotide metabolic process] which results in decreased abundance of S-Adenosylhomocysteine, in Kidney (PMID 35189178)
- [colistinmethanesulfonic acid affects pyrimidine nucleotide metabolic process] which results in decreased abundance of S-Adenosylhomocysteine, in Liver (PMID 35189178)
